One subsystem of iEcHS_1320, a genome-scale metabolic model of Escherichia coli HS: 1 reaction and 2 genes.

- 2,4-Dihydroxyhept-2-enedioate => Pyruvate + Succinic semialdehyde in the cytosol. 2,4-dihydroxyhept-2-ene-1,7-dioic acid aldolase (EC 4.1.2.52), encoded by hpaI and EcHS_A2387.

Genes: hpaI, EcHS_A2387

Subsystem: Alternate Carbon metabolism